Peptidoglycan
Homo sapiens, Comparative Toxicogenomics Database, MeSH D010457

Peptidoglycan results in increased expression of mRNA:
- BCL2A1, CCL20, CXCL5, CXCL8, EHD1, GADD45B, ICAM1, IL12B, IL1A, IL1B, IL23A, IL6, MMP1, PTGS2, SOD2, TNF, TNFAIP6 (PMID 15860229)
- CSF2 (PMID 15191912)
- DEFB4A (PMID 15893496)

Peptidoglycan results in increased expression of protein:
- CSF2, IL1B (PMID 12574323)
- IL10, TNF (PMID 11169223)
- CCL20 (PMID 15191912)
- DEFB4A (PMID 15893496)

Peptidoglycan results in increased phosphorylation of protein:
- MAPK1, MAPK3, MAPK8 (PMID 21647617)

Peptidoglycan results in increased secretion of protein:
- CXCL8 (PMID 12176910)
- IL10 (PMID 16224278)

Peptidoglycan results in decreased expression of mRNA:
- AQP1 (PMID 21647617)

Peptidoglycan results in decreased expression of protein:
- AQP1 (PMID 21647617)

Peptidoglycan affects the localization of protein:
- RELA (PMID 15893496)

Interactions in context:
- SB 203580 inhibits the reaction [Peptidoglycan results in decreased expression of AQP1 protein] (PMID 21647617)
- CLEC7A protein promotes the reaction [Peptidoglycan results in increased metabolism of Leukotriene C4] (PMID 17030235)
- CSF2 protein promotes the reaction [Peptidoglycan results in increased secretion of CXCL8 protein] (PMID 12176910)
- [Lipopolysaccharides co-treated with Peptidoglycan] results in increased secretion of CXCL8 protein (PMID 21355852)
- Auranofin promotes the reaction [[Lipopolysaccharides co-treated with Peptidoglycan] results in increased expression of GPX1 protein] (PMID 21355852)
- [Lipopolysaccharides co-treated with Peptidoglycan] results in increased expression of GPX1 protein (PMID 21355852)
- [Peptidoglycan co-treated with Lipopolysaccharides] promotes the reaction [Auranofin results in increased expression of GPX1 protein] (PMID 21355852)
- [Peptidoglycan co-treated with Lipopolysaccharides] promotes the reaction [Thiomalates results in increased expression of GPX1 protein] (PMID 21355852)
- Thiomalates promotes the reaction [[Lipopolysaccharides co-treated with Peptidoglycan] results in increased expression of GPX1 protein] (PMID 21355852)
- Sirolimus inhibits the reaction [Peptidoglycan results in increased expression of IL10 protein] (PMID 11169223)
- [Lipopolysaccharides co-treated with Peptidoglycan] results in increased secretion of IL6 protein (PMID 21355852)
- Auranofin promotes the reaction [[Lipopolysaccharides co-treated with Peptidoglycan] results in increased expression of PRDX3 protein] (PMID 21355852)
- [[Lipopolysaccharides co-treated with Peptidoglycan] co-treated with Thiomalates] results in increased expression of PRDX3 protein (PMID 21355852)
- [Lipopolysaccharides co-treated with Peptidoglycan] results in increased expression of PRDX3 protein (PMID 21355852)
- SYK protein promotes the reaction [Peptidoglycan results in increased metabolism of Leukotriene C4] (PMID 17030235)
- Peptidoglycan binds to and results in increased activity of TLR2 protein (PMID 12734376)
- [Lipopolysaccharides co-treated with Peptidoglycan] results in increased expression of TXN2 protein (PMID 21355852)
- Thiomalates promotes the reaction [[Lipopolysaccharides co-treated with Peptidoglycan] results in increased expression of TXN2 protein] (PMID 21355852)

Effects on cell and tissue processes:
- Peptidoglycan results in decreased viral life cycle, in Liver, Cell Line, Tumor (PMID 31462558)
- [Peptidoglycan results in increased abundance of surfactin peptide] which results in decreased viral life cycle, in Liver, Cell Line, Tumor (PMID 31462558)
